# Adiponectin (ADIPOQ) (Adiponectin, ADIPOQ, UniProt Q15848)

Organism: Homo sapiens

## Reactions it takes part in
Glucocorticoid receptor (NR3C1)+Cortisol complex => Lipoprotein lipase + Tumor necrosis factor + Adiponectin (ADIPOQ) + Resistin (RETN)
Corticosteroid 11-beta-dehydrogenase isozyme 1 => Adiponectin (ADIPOQ) + Corticosteroid 11-beta-dehydrogenase isozyme 1

## Function
Important adipokine involved in the control of fat metabolism and insulin sensitivity, with direct anti-diabetic, anti-atherogenic and anti-inflammatory activities. Stimulates AMPK phosphorylation and activation in the liver and the skeletal muscle, enhancing glucose utilization and fatty-acid combustion. Antagonizes TNF-alpha by negatively regulating its expression in various tissues such as liver and macrophages, and also by counteracting its effects. Inhibits endothelial NF-kappa-B signaling through a cAMP-dependent pathway. May play a role in cell growth, angiogenesis and tissue remodeling by binding and sequestering various growth factors with distinct binding affinities, depending on the type of complex, LMW, MMW or HMW